Caption: De novo fatty acid synthesis. The de novo fatty acid synthesis pathway functions in both cancers and lipogenic tissues. In both cases, excess glucose goes through glycolysis and TCA cycle, and exits mitochondria as citrate which is then converted to acetyl-CoA by ATP citrate lyase. Carboxylation of acetyl-CoA to malonyl-CoA is catalyzed by acetyl-CoA carboxylase (ACC). FASN condenses one acetyl-CoA and seven malonyl-CoA into palmitate which can be then modified into various lipids such as phospholipids.
Paper: Biochemistry, molecular biology, and pharmacology of fatty acid synthase, an emerging therapeutic target and diagnosis/prognosis marker. Hailan Liu, et al. Int J Biochem Mol Biol. 2010;1(1):69-89. PMC2919769, F1
Pathway figure: De novo fatty acid synthesis
